Reaction: a peptidyl-aminoacyl-[tRNA] + tRNA-Holder = a peptidyl-[tRNA] + AminoAcyl-tRNAs
Not balanced or not checked.
Compounds:
- a peptidyl-aminoacyl-[tRNA] (MNXM20386; metacycM:Peptidyl-AminoAcyl-tRNAs)
- tRNA-Holder (MNXM722275; seedM:cpd28567), C15H21O19P3*5, charge -3, SMILES [*]O[C@H]1[C@@H](O)[C@H]([*])O[C@@H]1COP(=O)([O-])O[C@H]1[C@@H](O)[C@H]([*])O[C@@H]1COP(=O)([O-])O[C@H]1[C@@H](O)[C@H]([*])O[C@@H]1COP(=O)([O-])O[*]
- a peptidyl-[tRNA] (MNXM20392; metacycM:Peptidyl-tRNAs)
- AminoAcyl-tRNAs (MNXM491439; seedM:cpd22371)

The same reaction in each source database:
- ModelSEED: AminoAcyl-tRNAs + Peptidyl-tRNAs = Peptidyl-AminoAcyl-tRNAs + tRNA-Holder

Names: ribosomal peptidyltransferase; PEPTIDYLTRANSFERASE-RXN.c; peptidyl-tRNA:aminoacyl-tRNA N-peptidyltransferase; peptidyltransferase; transpeptidase
EC numbers: 2.3.2.12 (peptidyltransferase)
Source identifiers: ModelSEED rxn20518
MetaNetX MNXR175630
